# Gal/GlcNAc/GalNAc
Organism: Homo sapiens
Source: UniProt family, subfamily

Members (7):
1. CHST1, CHST2, CHST3, CHST4, CHST5, CHST6, CHST7